Candidate Homo sapiens genes, from OCR of the figure and alias matching: TNF, MYD88, IRAK1, TRAF6, NOD2, NLRP3, TRADD, TRAF2, RIPK1, RIPK3, GPX4, PTPA, MALT1, ESX1, PPIA, MLKL, TAB2, TAB3, GSDMD

Caption: Mycobacterium tuberculosis and the necrotic-like cell death modulation. The mycobacteria or its virulence factors may modulate pyroptosis, necroptosis, and ferroptosis pathways at different levels as inducers (red arrows) or inhibitors (black inhibitors). For example, Mtb through ESAT-6, LpqH activates inflammasome, favoring pyroptosis, while Zmp1 and PknF inhibit it. The Mtb ESX-1 secretion system, secreted protein ESAT-6, TNT, and PDIM lipid induce necroptosis. Meanwhile, multiple factors inhibit or activate ferroptosis, including the HO-1 enzyme, the SOCS1 protein, and the PI3K/Akt/mTORC1 signaling pathway, which act at different levels and points regulating the cell death pathway. PtpA favors ferroptosis by inhibiting GPX4 expression, a ferroptosis regulator
Paper: Virulence Factors of Mycobacterium tuberculosis as Modulators of Cell Death Mechanisms. Lucero A. Ramon-Luing, et al. Pathogens. 2023 Jun;12(6). PMC10304248, F3
Pathway figure: Mycobacterium tuberculosis and the necrotic-like cell death modulation
